Causal activity model. Organism: Mus musculus.

1. activity of Large1 [PMID 15389724]
   occurs in: skeletal muscle fiber [PMID 15389724]
   is causally upstream of or within plasma membrane organization [PMID 15389724]
2. activity of Large1 [PMID 15389724]
   occurs in: tibia [PMID 15389724]
   is causally upstream of or within gene expression [PMID 15389724]
3. activity of Large1 [PMID 15389724]
   occurs in: skeletal muscle fiber [PMID 15389724]
   is causally upstream of or within gene expression [PMID 15389724]
4. activity of Large1 [PMID 15389724]
   occurs in: plasma membrane [PMID 15389724]
   is causally upstream of or within gene expression [PMID 15389724]
5. activity of Large1 [PMID 15389724]
   is causally upstream of or within cytoskeleton organization [PMID 15389724]
6. activity of Large1 [PMID 15389724]
   is causally upstream of or within protein-containing complex assembly [PMID 15389724]

Gene products: Large1

Model: Large1 mouse PMID:15389724